PNPT1 (polyribonucleotide nucleotidyltransferase 1)
Signalling relations curated in SPIKE. Organism: Homo sapiens.

- Upstream: ATM regulates (effect not stated) PNPT1 by phosphorylation [Matsuoka 2007, PMID 17525332]
- Interacts with: MCC (Y2H) [PMID 17145710]; TRAF6 (Y2H) [PMID 17145710, 17353931]